Glutathione metabolism in Escherichia coli (strain K12)

Class: Sulfur metabolism

Member: Glutathione hydrolase proenzyme, gene ggt (b3447), UniProt P18956, EC 3.4.19.13, 2.3.2.2
  an N-terminal (5-L-glutamyl)-[peptide] + an alpha-amino acid = 5-L-glutamyl amino acid + an N-terminal L-alpha-aminoacyl-[peptide] [RHEA:23904] PMID:1360205
  glutathione + H2O = L-cysteinylglycine + L-glutamate [RHEA:28807] PMID:2877974
  an S-substituted glutathione + H2O = an S-substituted L-cysteinylglycine + L-glutamate [RHEA:59468] PMID:2877974
  Regulation: Transferase and hydrolase activities are inhibited by L-Ala and L-Gln, and also by GGT affinity labeling reagents such as azaserine and 6-diazo-5-oxo-nor-leucine.
  Location: Periplasm
  Function: Cleaves the gamma-glutamyl bond of periplasmic glutathione (gamma-Glu-Cys-Gly), glutathione conjugates, and other gamma-glutamyl compounds. The metabolism of glutathione releases free glutamate and the dipeptide cysteinyl-glycine, which is hydrolyzed to cysteine and glycine by dipeptidases; it may function in amino acid uptake/salvage, or possibly in peptidoglycan linkage. Catalyzes the hydrolysis and transpeptidation of many gamma-glutamyl compounds (including some D-gamma-glutamyl substrates), with a preference for basic and aromatic amino acids as acceptors (PubMed:2877974). The KM values for gamma-glutamyl acceptors are so high that it has been proposed transpeptidation is not the physiological role in E.coli (PubMed:2877974, PubMed:8104180).
Member: Bifunctional glutathionylspermidine synthetase/amidase, gene gss (b2988), UniProt P0AES0, EC 3.5.1.78, 6.3.1.8
  spermidine + glutathione + ATP = glutathionylspermidine + ADP + phosphate + H(+) [RHEA:21272] PMID:20530482, PMID:23097746, PMID:7775463, PMID:8999955
  glutathionylspermidine + H2O = spermidine + glutathione [RHEA:17173] PMID:20530482, PMID:23097746, PMID:7775463, PMID:8999955
  Regulation: When exposed to oxidative stress, Gsp amidase activity is transiently inhibited in vivo by oxidation of the catalytic Cys-59 thiol to sulfenic acid; this modification does not affect Gsp synthetase activity. Gsp amidase activity is negatively autoregulated by the Gsp synthetase domain, and is activated by the Gsp synthetase substrates, GSH and ATP-Mg(2+); the occupancy of the synthetase active site may initiate communication through the protein as manifest by the release of inhibition of the amidase activity. A tetrahedral phosphonate analog of glutathionylspermidine, designed as a mimic of the proposed tetrahedral intermediate for either reaction, inhibits the synthetase activity (Ki of 10 uM) but does not inhibit the amidase activity. Amidase activity is inhibited by iodoacetamide in vitro.
  Function: Catalyzes the formation of an amide bond between glutathione (GSH) and spermidine coupled with hydrolysis of ATP; also catalyzes the opposing reaction, i.e. the hydrolysis of glutathionylspermidine (Gsp) back to glutathione and spermidine. The amidase active site can also hydrolyze Gsp-disulfide (Gsp-S-S-Gsp) to Gsp-SG and Gsp S-thiolated proteins (GspSSPs) to GSH S-thiolated protein (GSSPs). Likely acts synergistically with glutaredoxin to regulate the redox environment of E.coli and defend against oxidative damage. In vitro, the amidase active site also catalyzes hydrolysis of amide and ester derivatives of glutathione (e.g. glutathione ethyl ester and glutathione amide) but lacks activity toward acetylspermidine (N1 and N8) and acetylspermine (N1).
